Glycan: (Gal)1 (GalNAc)1 (GlcNAc)4 (LFuc)1 (Man)3 (Neu5Ac)1 (S)1
KEGG glycan G04066

Properties:
* Mass: 2200
* Composition: (Gal)1 (GalNAc)1 (GlcNAc)4 (LFuc)1 (Man)3 (Neu5Ac)1 (S)1

Cross-references:
* CCSD
* GlyTouCan: G96932XT
* JCGGDB: JCGG-STR010672
